EC 3.1.1.58: N-acetylgalactosaminoglycan deacetylase

Class: Hydrolases (EC 3.-.-.-) > Acting on ester bonds (EC 3.1.-.-) > Carboxylic ester hydrolases (EC 3.1.1.-)
Reaction catalysed:
- N-acetyl-D-galactosaminoglycan + H2O = D-galactosaminoglycan + acetate
